Zinc
Cyprinus carpio, Comparative Toxicogenomics Database, MeSH D015032

Zinc results in increased expression of mRNA:
- CLDN15A, MT2, SLC30A7, SLC39A10 (PMID 32818499)
- DDIT3, MAP1LC3B (PMID 33068983)
- NRF1 (PMID 32544558)

Zinc results in decreased expression of protein:
- ACHE (PMID 33535132)

Zinc results in decreased phosphorylation of protein:
- MTOR (PMID 32818499)

Zinc affects the localization of protein:
- NFE2L2A (PMID 32544558)

Interactions in context:
- [arsenite co-treated with Zinc] results in decreased expression of ACHE protein (PMID 33535132)
- Zinc inhibits the reaction [Arsenic results in decreased phosphorylation of AKT1 protein] (PMID 31344536, 32818499)
- Zinc inhibits the reaction [Arsenic results in increased expression of ATF6 mRNA] (PMID 32818499)
- Zinc inhibits the reaction [Arsenic results in increased expression of BAX protein] (PMID 31344536, 33068983)
- Zinc inhibits the reaction [arsenite results in increased expression of BAX protein] (PMID 33535132)
- Zinc inhibits the reaction [[Arsenic Trioxide results in increased abundance of Arsenic] which results in increased expression of BAXB protein] (PMID 32544558)
- Zinc inhibits the reaction [[Arsenic Trioxide results in increased abundance of Arsenic] which results in increased expression of BBC3 mRNA] (PMID 32544558)
- Zinc inhibits the reaction [arsenite results in decreased expression of BCL2 protein] (PMID 33535132)
- Zinc inhibits the reaction [Arsenic results in decreased expression of BCL2A protein] (PMID 31344536)
- Zinc inhibits the reaction [arsenite results in increased expression of BECN1 protein] (PMID 33535132)
- Zinc promotes the reaction [Arsenic results in increased expression of BECN1 protein] (PMID 32818499)
- Zinc inhibits the reaction [Arsenic results in increased expression of CASP3A mRNA] (PMID 33068983)
- Zinc inhibits the reaction [Arsenic results in increased expression of CASP3A protein] (PMID 31344536)
- Zinc inhibits the reaction [[Arsenic Trioxide results in increased abundance of Arsenic] which results in increased expression of CASP3A mRNA] (PMID 32544558)
- Zinc inhibits the reaction [arsenite results in increased expression of CASP3A mRNA] (PMID 33535132)
- Zinc inhibits the reaction [Arsenic results in increased expression of CASP9 mRNA] (PMID 31344536)
- Zinc inhibits the reaction [Arsenic results in increased expression of CASP9 protein] (PMID 31344536)
- Zinc inhibits the reaction [arsenite results in increased expression of CASP9 protein] (PMID 33535132)
- [zinc chloride results in increased abundance of Zinc] inhibits the reaction [[Arsenic Trioxide results in increased abundance of Arsenic] which results in decreased activity of CAT protein] (PMID 34571403)
- Zinc inhibits the reaction [Arsenic results in decreased activity of CAT protein] (PMID 31344536, 32818499)
- Zinc inhibits the reaction [arsenite results in decreased activity of CAT protein] (PMID 33535132)
- Zinc inhibits the reaction [arsenite results in decreased expression of CLDN15 mRNA] (PMID 33535132)
- Zinc inhibits the reaction [arsenite results in decreased expression of CLDN15A mRNA] (PMID 33535132)
- Zinc inhibits the reaction [Arsenic results in increased expression of DDIT3 mRNA] (PMID 32818499, 33068983)
- [Zinc co-treated with Arsenic] results in increased expression of EIF2A mRNA (PMID 33068983)
- Zinc inhibits the reaction [Arsenic results in increased expression of EIF2AK3 mRNA] (PMID 33068983)
- Zinc inhibits the reaction [Arsenic results in increased phosphorylation of EIF2AK3 protein] (PMID 32818499, 33068983)
- Zinc inhibits the reaction [Arsenic results in increased phosphorylation of EIF2S1 protein] (PMID 33068983)
- Zinc inhibits the reaction [arsenite results in decreased activity of GSR protein] (PMID 33535132)
- Zinc inhibits the reaction [Arsenic results in increased expression of HSPD1 mRNA] (PMID 32818499)
- Zinc inhibits the reaction [[Arsenic Trioxide results in increased abundance of Arsenic] which results in decreased expression of KEAP1B mRNA] (PMID 32544558)
- Zinc inhibits the reaction [Arsenic results in increased expression of MAP1LC3B mRNA] (PMID 31344536, 33068983)
- [zinc chloride results in increased abundance of Zinc] inhibits the reaction [[Arsenic Trioxide results in increased abundance of Arsenic] which results in increased expression of MAPK1 protein] (PMID 34571403)
- [zinc chloride results in increased abundance of Zinc] promotes the reaction [[Arsenic Trioxide results in increased abundance of Arsenic] which results in increased expression of MAPK1 mRNA] (PMID 34571403)
- Zinc inhibits the reaction [Arsenic results in increased expression of MAPK1 mRNA] (PMID 31344536)
- Zinc inhibits the reaction [[Arsenic Trioxide results in increased abundance of Arsenic] which results in decreased phosphorylation of MAPK1 protein] (PMID 32544558)
- [zinc chloride results in increased abundance of Zinc] inhibits the reaction [[Arsenic Trioxide results in increased abundance of Arsenic] which results in increased expression of MAPK3 mRNA] (PMID 34571403)
- [zinc chloride results in increased abundance of Zinc] inhibits the reaction [[Arsenic Trioxide results in increased abundance of Arsenic] which results in increased expression of MAPK3 protein] (PMID 34571403)
- Zinc inhibits the reaction [Arsenic results in increased expression of MAPK3 mRNA] (PMID 31344536)
- Zinc inhibits the reaction [[Arsenic Trioxide results in increased abundance of Arsenic] which results in decreased phosphorylation of MAPK3 protein] (PMID 32544558)
- [Arsenic co-treated with Zinc] results in increased expression of MT2 mRNA (PMID 32818499)
- Zinc inhibits the reaction [Arsenic results in decreased phosphorylation of MTOR protein] (PMID 31344536, 32818499)
- [zinc chloride results in increased abundance of Zinc] inhibits the reaction [[Arsenic Trioxide results in increased abundance of Arsenic] which results in increased expression of MYD88 mRNA] (PMID 34571403)
- Zinc affects the reaction [[Arsenic Trioxide results in increased abundance of Arsenic] which affects the localization of NFE2L2A protein] (PMID 32544558)
- Zinc inhibits the reaction [[Arsenic Trioxide results in increased abundance of Arsenic] which results in increased expression of NFE2L3 mRNA] (PMID 32544558)
- Zinc inhibits the reaction [[Arsenic Trioxide results in increased abundance of Arsenic] which results in decreased expression of NFKBIA protein] (PMID 32544558)
- [zinc chloride results in increased abundance of Zinc] inhibits the reaction [[Arsenic Trioxide results in increased abundance of Arsenic] which results in increased expression of NOS2B mRNA] (PMID 34571403)
- Zinc inhibits the reaction [[Arsenic Trioxide results in increased abundance of Arsenic] which results in increased expression of NOS2B mRNA] (PMID 32544558)
- Zinc inhibits the reaction [[Arsenic Trioxide results in increased abundance of Arsenic] which results in increased expression of NQO1 mRNA] (PMID 32544558)
- Zinc inhibits the reaction [arsenite results in decreased expression of OCLN protein] (PMID 33535132)
- Zinc inhibits the reaction [[Arsenic Trioxide results in increased abundance of Arsenic] which affects the localization of RELA protein] (PMID 32544558)
- [zinc chloride results in increased abundance of Zinc] inhibits the reaction [[Arsenic Trioxide results in increased abundance of Arsenic] which results in decreased expression of SLC30A5 mRNA] (PMID 34571403)
- [Arsenic co-treated with Zinc] results in increased expression of SLC30A7 mRNA (PMID 32818499)
- [Arsenic co-treated with Zinc] results in increased expression of SLC39A10 mRNA (PMID 32818499)
- [zinc chloride results in increased abundance of Zinc] inhibits the reaction [[Arsenic Trioxide results in increased abundance of Arsenic] which results in increased expression of SLC39A10 mRNA] (PMID 34571403)
- [zinc chloride results in increased abundance of Zinc] inhibits the reaction [[Arsenic Trioxide results in increased abundance of Arsenic] which results in increased expression of SLC39A8 mRNA] (PMID 34571403)
- Zinc inhibits the reaction [[Arsenic Trioxide results in increased abundance of Arsenic] which results in increased expression of SOD1 mRNA] (PMID 32544558)
- Zinc inhibits the reaction [Arsenic results in decreased expression of SQSTM1 mRNA] (PMID 31344536)
- Zinc inhibits the reaction [Arsenic results in decreased expression of SQSTM1 protein] (PMID 31344536, 32818499, 33068983)
- Zinc inhibits the reaction [arsenite results in decreased expression of SQSTM1 protein] (PMID 33535132)
- Zinc inhibits the reaction [arsenite results in decreased expression of TJP1 protein] (PMID 33535132)
- [zinc chloride results in increased abundance of Zinc] inhibits the reaction [[Arsenic Trioxide results in increased abundance of Arsenic] which results in increased expression of TNFA mRNA] (PMID 34571403)
- Zinc inhibits the reaction [[Arsenic Trioxide results in increased abundance of Arsenic] which results in increased expression of TNFA protein] (PMID 32544558)
- Zinc inhibits the reaction [[Arsenic Trioxide results in increased abundance of Arsenic] which results in increased expression of TP53 mRNA] (PMID 32544558)

Effects on cell and tissue processes:
- Zinc inhibits the reaction [[Arsenic Trioxide results in increased abundance of Arsenic] which results in increased apoptotic chromosome condensation], in Kidney, Cell Nucleus (PMID 32544558)
- Zinc inhibits the reaction [Arsenic results in increased apoptotic process], in Kidney (PMID 32544558)
- Zinc inhibits the reaction [arsenite results in increased apoptotic process], in Brain (PMID 33535132)
- Zinc inhibits the reaction [[Arsenic results in increased cellular response to DNA damage stimulus] which results in increased abundance of 8-Hydroxy-2'-Deoxyguanosine], in Kidney (PMID 32544558)
- [zinc chloride results in increased abundance of Zinc] inhibits the reaction [[[Arsenic Trioxide results in increased abundance of Arsenic] which results in increased detection of oxidative stress] which results in increased abundance of Malondialdehyde], in Gills (PMID 34571403)
- Zinc inhibits the reaction [[arsenite results in increased detection of oxidative stress] which results in increased abundance of 8-Hydroxy-2'-Deoxyguanosine], in Brain (PMID 33535132)
- Zinc inhibits the reaction [[arsenite results in increased detection of oxidative stress] which results in increased abundance of Malondialdehyde], in Brain (PMID 33535132)
- [zinc chloride results in increased abundance of Zinc] inhibits the reaction [[Arsenic Trioxide results in increased abundance of Arsenic] which affects glutathione metabolic process], in Gills (PMID 34571403)
- Zinc inhibits the reaction [[Arsenic affects glutathione metabolic process] which results in decreased abundance of Glutathione], in Kidney (PMID 32544558)
- Zinc inhibits the reaction [[arsenite affects glutathione metabolic process] which results in decreased abundance of Glutathione], in Brain (PMID 33535132)
- Zinc inhibits the reaction [arsenite results in decreased glutathione peroxidase activity], in Brain (PMID 33535132)
- Zinc inhibits the reaction [[Arsenic affects lipid catabolic process] which results in increased abundance of Malondialdehyde], in Kidney (PMID 32544558)
- Zinc inhibits the reaction [[Arsenic affects lipid catabolic process] which results in increased abundance of Malondialdehyde], in Heart (PMID 31344536)
- Zinc inhibits the reaction [[Arsenic Trioxide results in increased abundance of Arsenic] which results in decreased mitochondrion organization], in Kidney, Mitochondria (PMID 32544558)
- Zinc inhibits the reaction [arsenite results in decreased mitochondrion organization], in Brain, Mitochondria (PMID 33535132)
- Zinc inhibits the reaction [Arsenic results in increased protein lipidation], in Heart (PMID 31344536)
- Zinc inhibits the reaction [arsenite results in increased protein lipidation], in Brain (PMID 33535132)
- Zinc inhibits the reaction [Arsenic results in increased protein oxidation], in Kidney (PMID 32544558)
- Zinc inhibits the reaction [Arsenic results in decreased proton-transporting ATPase activity, rotational mechanism], in Spleen (PMID 33068983)
- Zinc inhibits the reaction [Arsenic results in decreased P-type sodium:potassium-exchanging transporter activity], in Spleen (PMID 33068983)
- Zinc inhibits the reaction [[Arsenic affects reactive oxygen species metabolic process] which results in increased abundance of Reactive Oxygen Species], in Kidney (PMID 32544558)
- Zinc inhibits the reaction [[Arsenic affects reactive oxygen species metabolic process] which results in increased abundance of Reactive Oxygen Species], in Heart (PMID 31344536)
- [zinc chloride results in increased abundance of Zinc] inhibits the reaction [[Arsenic Trioxide results in increased abundance of Arsenic] which results in decreased superoxide dismutase activity], in Gills (PMID 34571403)
- Zinc inhibits the reaction [Arsenic results in decreased superoxide dismutase activity], in Kidney (PMID 32544558)
- Zinc inhibits the reaction [Arsenic results in decreased superoxide dismutase activity], in Heart (PMID 31344536)
- Zinc inhibits the reaction [arsenite results in decreased superoxide dismutase activity], in Brain (PMID 33535132)
